A compound

Properties:
  Formula: C21H25NO3
  Exact mass: 339.1834
  Mol weight: 339.43

The compound described above: Nalmefene
KEGG compound C08027

Comment:
  Same as: D05111

Cross-references:
  CAS: 55096-26-9
  PubChem: 10227
  NIKKAJI: J23.288B
